Synechococcus elongatus PCC 7942: enzymatic reactions outside pathways, EC 2.5

Source: SynelCyc

Reactions:
- 2 S-adenosyl-L-methionine + 5-amino-6-(D-ribitylamino)uracil + 4-hydroxyphenylpyruvate + H2O <=> 7,8-didemethyl-8-hydroxy-5-deazariboflavin + 2 5'-deoxyadenosine + 2 L-methionine + oxalate + ammonium + 3 H+ (EC 2.5.1.77; RXN-8079)
   enzyme: 7,8-didemethyl-8-hydroxy-5-deazariboflavin synthase, encoded by cofG (SYNPCC7942_0892)
- 4-(β-D-ribofuranosyl)aminobenzene-5'-phosphate + [1-(2-amino-7-methyl-4-oxo-7,8-dihydro-3H-pteridin-6-yl)]ethyl diphosphate <=> [1-(2-amino-7-methyl-4-oxo-7,8-dihydro-3H-pteridin-6-yl)]ethyl-4-(β-D-ribofuranosyl)aminobenzene 5'-phosphate + diphosphate (EC 2.5.1.105; RXN-15734)
   enzyme: dihydropteroate synthase, encoded by folP (SYNPCC7942_2303)
- methanethiol + O-acetyl-L-homoserine <=> H+ + acetate + L-methionine (EC 2.5.1.49; O-ACETYLHOMOSERINE-THIOL-LYASE-RXN)
   enzyme: O-acetylhomoserine/O-acetylserine sulfhydrylase, encoded by metY (SYNPCC7942_0370)
- dimethylallyl diphosphate + an adenosine37 in tRNA <=> N6-(3-methylbut-2-en-1-yl)-adenosine37 in tRNA + diphosphate (EC 2.5.1.75; RXN0-6274)
   enzyme: tRNA delta(2)-isopentenylpyrophosphate transferase, encoded by miaA (SYNPCC7942_2490)
- 2 2-cis,6-trans,10-trans-geranylgeranyl diphosphate <=> 15-cis-phytoene + 2 diphosphate (EC 2.5.1.32; RXN-13323)
   enzyme: phytoene synthase, encoded by crtB (SYNPCC7942_1984)
- heme b + (2E,6E)-farnesyl diphosphate + H2O <=> heme o + diphosphate (EC 2.5.1; HEMEOSYN-RXN)
   enzyme: protoheme IX farnesyltransferase, encoded by ctaB (SYNPCC7942_2600); located in inner membrane
- O-acetyl-L-serine + thiosulfate <=> H+ + S-sulfo-L-cysteine + acetate (EC 2.5.1.47; SULFOCYS-RXN)
   enzyme: cysteine synthase, encoded by cysM (SYNPCC7942_0171)
   enzyme: O-acetylhomoserine/O-acetylserine sulfhydrylase, encoded by metY (SYNPCC7942_0370)
- O-acetyl-L-serine + hydrogen selenide <=> L-selenocysteine + acetate + H+ (EC 2.5.1.47; RXN-12726)
   enzyme: O-acetylhomoserine/O-acetylserine sulfhydrylase, encoded by metY (SYNPCC7942_0370)
   enzyme: cysteine synthase, encoded by cysM (SYNPCC7942_0171)
- a polyisoprenyl diphosphate + 4-hydroxybenzoate <=> a 4-hydroxy-3-polyprenylbenzoate + diphosphate (EC 2.5.1.39; RXN-11368)
   enzyme: 4-hydroxybenzoate polyprenyl transferase, encoded by ubiA (SYNPCC7942_1964); located in inner membrane
- 2-(2-carboxy-4-methylthiazol-5-yl)ethyl phosphate + 4-amino-2-methyl-5-diphosphomethylpyrimidine + 2 H+ <=> thiamin phosphate + CO2 + diphosphate (EC 2.5.1.3; RXN-12610)
   enzyme: thiamine-phosphate pyrophosphorylase, encoded by thiE (SYNPCC7942_1057)
- 3-benzyl-3,6-dihydroxy-6-(hydroxymethyl)-diketopiperazine + 2 glutathione <=> 3-benzyl-3,6 -bis(glutathione)- 6-(hydroxymethyl)-diketopiperazine + 2 H2O (EC 2.5.1.18; RXN-15680)
   enzyme: glutathione S-transferase, encoded by gst1 (SYNPCC7942_0788), gst2 (SYNPCC7942_1256)
   enzyme: probable glutathione S-transferase, encoded by gst3 (SYNPCC7942_2139)
- glutathione + RX <=> a glutathione-S-conjugate + HX (EC 2.5.1.18; GSHTRAN-RXN)
   enzyme: glutathione S-transferase, encoded by gst1 (SYNPCC7942_0788), gst2 (SYNPCC7942_1256)
   enzyme: probable glutathione S-transferase, encoded by gst3 (SYNPCC7942_2139)
- glutathione + 4-hydroxy-2-nonenal <=> 4-hydroxy-2-nonenal-glutathione conjugate (EC 2.5.1.18; RXN-13673)
   enzyme: glutathione S-transferase, encoded by gst2 (SYNPCC7942_1256), gst1 (SYNPCC7942_0788)
   enzyme: probable glutathione S-transferase, encoded by gst3 (SYNPCC7942_2139)
- a di-trans, poly-cis-polyisoprenyl diphosphate + isopentenyl diphosphate <=> diphosphate + a di-trans, poly-cis-polyisoprenyl diphosphate (EC 2.5.1; UPPSYN-RXN)
   enzyme: undecaprenyl diphosphate synthase, encoded by uppS (SYNPCC7942_0264); evidence: computational
- 4-(β-D-ribofuranosyl)aminobenzene-5'-phosphate + 6-hydroxymethyl-7,8-dihydropterin diphosphate <=> 7,8-dihydropterin-6-ylmethyl-4-(β-D-ribofuranosyl)aminobenzene 5'-phosphate + diphosphate (EC 2.5.1.105; RXN-10009)
   enzyme: dihydropteroate synthase, encoded by folP (SYNPCC7942_2303)
- (2E,6E)-farnesyl diphosphate + isopentenyl diphosphate <=> 2-cis,6-trans,10-trans-geranylgeranyl diphosphate + diphosphate (EC 2.5.1; RXN0-5180)
   enzyme: undecaprenyl diphosphate synthase, encoded by uppS (SYNPCC7942_0264)
- H+ + 4-methyl-5-(2-phosphonooxyethyl)thiazole + 4-amino-2-methyl-5-diphosphomethylpyrimidine => thiamin phosphate + diphosphate (EC 2.5.1.3; THI-P-SYN-RXN)
   enzyme: thiamine-phosphate pyrophosphorylase, encoded by thiE (SYNPCC7942_1057)
- 1-chloro-2,4-dinitrobenzene + glutathione <=> H+ + 2,4-dinitrophenyl-S-glutathione + chloride (EC 2.5.1.18; GST-RXN)
   enzyme: probable glutathione S-transferase, encoded by gst3 (SYNPCC7942_2139)
   enzyme: glutathione S-transferase, encoded by gst2 (SYNPCC7942_1256), gst1 (SYNPCC7942_0788)
- cobinamide + ATP <=> adenosylcobinamide + PPPi (EC 2.5.1.17; BTUR2-RXN)
   enzyme: cob(I)alamin adenosyltransferase, encoded by cobO2 (SYNPCC7942_0957), cobO1 (SYNPCC7942_1072)
